Padi1: innate immunity interactions
Curated in InnateDB. Organism: Mus musculus.

Tal1 interacts with Padi1 (physical association; Padi1 dna). chromatin immunoprecipitation assay, hematopoietic progenitor cell, hematopoietic cell line, PMID 19346495